ModelSEED biochemistry: compounds

1,2-diacyl-sn-glycero-3-phospho-L-serine-N-glycine (cpd39506): formula C10H14N2O11PR2, charge -1; SMILES *C(=O)OC[C@H](COP(=O)([O-])OC[C@H](NC(=O)C[NH3+])C(=O)[O-])OC(*)=O; synonyms Gly-PS zwitterion; ChEBI 176543; reaction: H2O + [protein]-C-terminal L-amino acid-glycyl-phosphatidylserine <=> 1,2-diacyl-sn-glycero-3-phospho-L-serine-N-glycine + [protein]-C-terminal L--amino acid (rxn56424)
3'-terminal uridine 3'-phosphate residue (cpd39507): formula C9H10N2O11P2R, charge -3; SMILES *P(=O)([O-])OC[C@H]1O[C@@H](n2ccc(=O)[nH]c2=O)[C@H](O)[C@@H]1OP(=O)([O-])[O-]; ChEBI 176589
D-aspartate methyl ester residue (cpd39508): formula C5H8NO3R2, charge 1; SMILES *[NH2+][C@H](CC(=O)OC)C(*)=O; ChEBI 176590
2-oxohexadecanoate (cpd39509): formula C16H29O3, charge -1; SMILES CCCCCCCCCCCCCCC(=O)C(=O)[O-]; InChIKey ZVNHILZUTNYFGT-UHFFFAOYSA-M; synonyms 2-ketopalmitate; 2-oxopalmitate; ChEBI 176593; reaction: O2 + 2-hydroxyhexadecanoate => H2O2 + 2-oxohexadecanoate (rxn56431)
O(3)-{beta-D-galactosyl-(1->3)-[beta-D-galactosyl-(1->4)-6-O-sulfo-N-acetyl-beta-D-glucosaminyl-(1->6)]-N-acetyl-alpha-D-galactosaminyl}-L-threonine residue (cpd39510): formula C32H53N3O25R2S, charge 0; SMILES *[NH2+][C@H](C(*)=O)[C@@H](C)O[C@H]1O[C@H](CO[C@@H]2O[C@H](COS(=O)(=O)[O-])[C@@H](O[C@@H]3O[C@H](CO)[C@H](O)[C@H](O)[C@H]3O)[C@H](O)[C@H]2NC(C)=O)[C@H](O)[C@H](O[C@@H]2O[C@H](CO)[C@H](O)[C@H](O)[C@H]2O)[C@H]1NC(C)=O; ChEBI 176634
O(3)-{beta-D-galactosyl-(1->3)-[beta-D-galactosyl-(1->4)-6-O-sulfo-N-acetyl-beta-D-glucosaminyl-(1->6)]-N-acetyl-alpha-D-galactosaminyl}-L-serine residue (cpd39511): formula C31H51N3O25R2S, charge 0; SMILES *[NH2+][C@@H](CO[C@H]1O[C@H](CO[C@@H]2O[C@H](COS(=O)(=O)[O-])[C@@H](O[C@@H]3O[C@H](CO)[C@H](O)[C@H](O)[C@H]3O)[C@H](O)[C@H]2NC(C)=O)[C@H](O)[C@H](O[C@@H]2O[C@H](CO)[C@H](O)[C@H](O)[C@H]2O)[C@H]1NC(C)=O)C(*)=O; ChEBI 176635
(R)-lanthionine ketimine (cpd39517): formula C6H5NO4S, charge -2; SMILES O=C([O-])C1=N[C@H](C(=O)[O-])CSC1; InChIKey XIVVIYYWXOMYOD-VKHMYHEASA-L; ChEBI 176891; reaction: NADPH + 2 H+ + (R)-lanthionine ketimine <=> NADP + (3R,5R)-1,4-thiomorpholine-3,5-dicarboxylate (rxn56449)
(3R,5R)-1,4-thiomorpholine-3,5-dicarboxylate (cpd39518): formula C6H8NO4S, charge -1; SMILES O=C([O-])[C@@H]1CSC[C@@H](C(=O)[O-])[NH2+]1; InChIKey MHRLWUPLSHYLOK-IMJSIDKUSA-M; synonyms TMDA; ChEBI 176892; reaction: NADPH + 2 H+ + (R)-lanthionine ketimine <=> NADP + (3R,5R)-1,4-thiomorpholine-3,5-dicarboxylate (rxn56449)
Delta(2)-thiazoline-2-carboxylate (cpd39519): formula C4H4NO2S, charge -1; SMILES O=C([O-])C1=NCCS1; InChIKey RFKAGFYMWORAGT-UHFFFAOYSA-M; synonyms T2C; ChEBI 176895; reaction: NADPH + H+ + Delta(2)-thiazoline-2-carboxylate <=> NADP + L-thiazolidine-2-carboxylate (rxn56457)
L-thiazolidine-2-carboxylate (cpd39520): formula C4H6NO2S, charge -1; SMILES O=C([O-])[C@H]1NCCS1; InChIKey ULSZVNJBVJWEJE-VKHMYHEASA-M; ChEBI 176896; reaction: NADPH + H+ + Delta(2)-thiazoline-2-carboxylate <=> NADP + L-thiazolidine-2-carboxylate (rxn56457)
an alpha-Neu5Ac-(2->3)-beta-D-Gal-(1->4)-beta-D-GlcNAc-(1->3)-beta-D-Gal-(1->4)-beta-D-GlcNAc derivative (cpd39521): formula C39H63N3O29R, charge -1; SMILES *O[C@@H]1O[C@H](CO)[C@@H](O[C@@H]2O[C@H](CO)[C@H](O)[C@H](O[C@@H]3O[C@H](CO)[C@@H](O[C@@H]4O[C@H](CO)[C@H](O)[C@H](O[C@]5(C(=O)[O-])C[C@H](O)[C@@H](NC(C)=O)[C@H]([C@H](O)[C@H](O)CO)O5)[C@H]4O)[C@H](O)[C@H]3NC(C)=O)[C@H]2O)[C@H](O)[C@H]1NC(C)=O; ChEBI 176900; reaction: GDP-beta-L-fucose + an alpha-Neu5Ac-(2->3)-beta-D-Gal-(1->4)-beta-D-GlcNAc-(1->3)-beta-D-Gal-(1->4)-beta-D-GlcNAc derivative <=> GDP + H+ + an alpha-Neu5Ac-(2->3)-beta-D-Gal-(1->4)-beta-D-GlcNAc-(1->3)-beta-D-Gal-(1->4)-[alpha-L-Fuc-(1->3)]-beta-D-GlcNAc derivative (rxn56450)
a 3'-terminal ribonucleotide 3'-(5'-diphosphoguanosine) residue (cpd39522): formula C15H19N5O16P3R2, charge -3; SMILES *[C@@H]1O[C@H](COP(*)(=O)[O-])[C@@H](OP(=O)([O-])OP(=O)([O-])OC[C@H]2O[C@@H](n3cnc4c(=O)[nH]c(N)nc43)[C@H](O)[C@@H]2O)[C@H]1O; ChEBI 176907
presqualene alcohol (cpd39523): formula C30H50O, charge 0; SMILES CC(C)=CCC/C(C)=C/CC/C(C)=C/[C@H]1[C@H](CO)[C@@]1(C)CC/C=C(\C)CCC=C(C)C; InChIKey XLTBFLSFXLLDAZ-VYCBRMPGSA-N; synonyms {(1S,2S,3S)-2-[(3E)-4,8-dimethylnona-3,7-dien-1-yl]-2-methyl-3-[(1E,5E)-2,6,10-trimethylundeca-1,5,9-trien-1-yl]cyclopropyl}methanol; ChEBI 176962; reaction: H2O + presqualene monophosphate => Phosphate + presqualene alcohol (rxn56445)
dainate A (cpd39526): formula C15H22NO4, charge -1; SMILES CC(C)=CC/C=C(/C)[C@H]1C[NH2+][C@H](C(=O)[O-])[C@H]1CC(=O)[O-]; InChIKey GSLRBTJVJMDETK-LCZAJGKFSA-M; synonyms (2S,3S,4S)-3-(carboxylatomethyl)-4-[(2Z)-6-methylhepta-2,5-dien-2-yl]pyrrolidinium-2-carboxylate; 7'-methylisodomoic acid A anion; dainic acid A; dainic acid A anion; MetaCyc CPD-22490; ChEBI 176974; reaction: O2 + 2-Oxoglutarate + N-geranyl-L-glutamate => H2O + CO2 + Succinate + dainate A (rxn56480)
a fatty acid phytyl ester (cpd39527): formula C21H39O2R, charge 0; SMILES *C(=O)OC/C=C(\C)CCC[C@H](C)CCC[C@H](C)CCCC(C)C; synonyms fatty acid phytyl esters; ChEBI 177021; reaction: Phytol + C26-CoA <=> CoA + a fatty acid phytyl ester (rxn56468)
(2R,5R)-hexanediol (cpd39528): formula C6H14O2, charge 0; SMILES C[C@@H](O)CC[C@@H](C)O; InChIKey OHMBHFSEKCCCBW-PHDIDXHHSA-N; synonyms (2R,5R)-2,5-dihydroxyhexane; (2R,5R)-2,5-hexanediol; (2R,5R)-hexane-2,5-diol; ChEBI 177024; reaction: 2 NADPH + 2 H+ + 2,5-hexanedione <=> 2 NADP + (2R,5R)-hexanediol (rxn56471)
tetradecanoate phytyl ester (cpd39529): formula C34H66O2, charge 0; SMILES CCCCCCCCCCCCCC(=O)OC/C=C(\C)CCC[C@H](C)CCC[C@H](C)CCCC(C)C; InChIKey QYGFRANKWSAZOD-NTGYCHQQSA-N; synonyms (2E,7R,11R)-3,7,11,15-tetramethyl-2-hexadecen-1-yl tetradecanoate; (2E,7R,11R)-3,7,11,15-tetramethyl-2-hexadecen-1-yl tetradecanoic acid ester; (2E,7R,11R)-3,7,11,15-tetramethylhexadec-2-en-1-yl tetradecanoate; phytyl myristate; phytyl tetradecanoate; ChEBI 177026; reaction: Phytol + Myristoyl-CoA <=> CoA + tetradecanoate phytyl ester (rxn56469)
dodecanoate phytyl ester (cpd39530): formula C32H62O2, charge 0; SMILES CCCCCCCCCCCC(=O)OC/C=C(\C)CCC[C@H](C)CCC[C@H](C)CCCC(C)C; InChIKey AGWFXWWNJHQGIB-KONNFPMYSA-N; synonyms (2E,7R,11R)-3,7,11,15-tetramethyl-2-hexadecen-1-yl dodecanoate; (2E,7R,11R)-3,7,11,15-tetramethyl-2-hexadecen-1-yl dodecanoic acid ester; (2E,7R,11R)-3,7,11,15-tetramethylhexadec-2-en-1-yl dodecanoate; phytyl dodecanoate; phytyl laurate; ChEBI 177027; reaction: Phytol + Lauroyl-CoA <=> CoA + dodecanoate phytyl ester (rxn56481)
decanoate phytyl ester (cpd39531): formula C30H58O2, charge 0; SMILES CCCCCCCCCC(=O)OC/C=C(\C)CCC[C@H](C)CCC[C@H](C)CCCC(C)C; InChIKey VQNBYXCYEWSWMZ-JNXGHUNNSA-N; synonyms (2E,7R,11R)-3,7,11,15-tetramethyl-2-hexadecen-1-yl decanoate; (2E,7R,11R)-3,7,11,15-tetramethyl-2-hexadecen-1-yl decanoic acid ester; (2E,7R,11R)-3,7,11,15-tetramethylhexadec-2-en-1-yl decanoate; phytyl caprate; phytyl decanoate; ChEBI 177028; reaction: Phytol + Decanoyl-CoA <=> CoA + decanoate phytyl ester (rxn56482)
(7Z,10Z,13Z)-hexadecatrienoate phytyl ester (cpd39532): formula C36H64O2, charge 0; SMILES CC/C=C\C/C=C\C/C=C\CCCCCC(=O)OC/C=C(\C)CCC[C@H](C)CCC[C@H](C)CCCC(C)C; InChIKey IFLGMCSHRVRADR-FJZIQLJRSA-N; synonyms (2E,7R,11R)-3,7,11,15-tetramethyl-2-hexadecen-1-yl (7Z,10Z,13Z)-hexadeca-7,10,13-trienoate; (2E,7R,11R)-3,7,11,15-tetramethylhexadec-2-en-1-yl (7Z,10Z,13Z)-hexadeca-7,10,13-trienoate; ChEBI 177029; reaction: Phytol + (7Z,10Z,13Z)-hexadecatrienoyl-CoA <=> CoA + (7Z,10Z,13Z)-hexadecatrienoate phytyl ester (rxn56489)
1,2-dihexanoyl-3-tetradecanoylglycerol (cpd39534): formula C29H54O6, charge 0; SMILES CCCCCCCCCCCCCC(=O)OCC(COC(=O)CCCCC)OC(=O)CCCCC; InChIKey VERCGCZENFQOAX-UHFFFAOYSA-N; synonyms TAG(6:0_6:0_14:0); ChEBI 177078; reaction: Myristoyl-CoA + 1,2-dihexanoylglycerol <=> CoA + 1,2-dihexanoyl-3-tetradecanoylglycerol (rxn56483)
1,2-dihexanoyl-3-hexadecanoylglycerol (cpd39535): formula C31H58O6, charge 0; SMILES CCCCCCCCCCCCCCCC(=O)OCC(COC(=O)CCCCC)OC(=O)CCCCC; InChIKey BMQVAIAHLOUREL-UHFFFAOYSA-N; synonyms TAG(6:0_6:0_16:0); ChEBI 177079; reaction: Palmitoyl-CoA + 1,2-dihexanoylglycerol <=> CoA + 1,2-dihexanoyl-3-hexadecanoylglycerol (rxn56484)
1,2-dihexanoyl-3-octadecanoylglycerol (cpd39536): formula C33H62O6, charge 0; SMILES CCCCCCCCCCCCCCCCCC(=O)OCC(COC(=O)CCCCC)OC(=O)CCCCC; InChIKey PFUKHRZVJUFMPJ-UHFFFAOYSA-N; synonyms TAG(6:0_6:0_18:0); ChEBI 177080; reaction: strcoa + 1,2-dihexanoylglycerol <=> CoA + 1,2-dihexanoyl-3-octadecanoylglycerol (rxn56485)
1,2-dihexanoyl-3-(7Z,10Z,13Z-hexadecatrienoyl)-glycerol (cpd39537): formula C31H52O6, charge 0; SMILES CC/C=C\C/C=C\C/C=C\CCCCCC(=O)OCC(COC(=O)CCCCC)OC(=O)CCCCC; InChIKey MUYBMSXMOVGTML-OONBLLCPSA-N; synonyms TAG(6:0_6:0_16:3); ChEBI 177083; reaction: 1,2-dihexanoylglycerol + (7Z,10Z,13Z)-hexadecatrienoyl-CoA <=> CoA + 1,2-dihexanoyl-3-(7Z,10Z,13Z-hexadecatrienoyl)-glycerol (rxn56486)
1,2-dihexanoyl-3-(9Z-octadecenoyl)-glycerol (cpd39538): formula C33H60O6, charge 0; SMILES CCCCCCCC/C=C\CCCCCCCC(=O)OCC(COC(=O)CCCCC)OC(=O)CCCCC; InChIKey GECPZXRQQXVFDC-NXVVXOECSA-N; synonyms TAG(6:0_6:0_18:1); ChEBI 177087; reaction: Oleoyl-CoA + 1,2-dihexanoylglycerol <=> CoA + 1,2-dihexanoyl-3-(9Z-octadecenoyl)-glycerol (rxn56487)
1,2-dihexanoyl-3-(9Z,12Z,15Z-octadecatrienoyl)-glycerol (cpd39539): formula C33H56O6, charge 0; SMILES CC/C=C\C/C=C\C/C=C\CCCCCCCC(=O)OCC(COC(=O)CCCCC)OC(=O)CCCCC; InChIKey XEZJFBZAAMYFDF-OONBLLCPSA-N; synonyms TAG(6:0_6:0_18:3); ChEBI 177088; reaction: alpha-Linolenoyl-CoA + 1,2-dihexanoylglycerol <=> CoA + 1,2-dihexanoyl-3-(9Z,12Z,15Z-octadecatrienoyl)-glycerol (rxn56488)
kainate lactone (cpd39541): formula C10H15NO4, charge 0; SMILES CC1(C)OC(=O)C[C@@H]2[C@@H](C(=O)[O-])[NH2+]C[C@@H]21; InChIKey GPHFPCZKKXKXCJ-HAFWLYHUSA-N; MetaCyc CPD-22472; ChEBI 177124; reaction: O2 + 2-Oxoglutarate + H+ + prekainate => H2O + CO2 + Succinate + kainate lactone (rxn56490)
O-fatty acyl-L-serine residue (cpd39542): formula C4H5NO3R3, charge 1; SMILES *[NH2+][C@@H](COC(*)=O)C(*)=O; ChEBI 177286
O-butanoyl-L-serine residue (cpd39543): formula C7H12NO3R2, charge 1; SMILES *[NH2+][C@@H](COC(=O)CCC)C(*)=O; ChEBI 177287
O-pentanoyl-L-serine residue (cpd39544): formula C8H14NO3R2, charge 1; SMILES *[NH2+][C@@H](COC(=O)CCCC)C(*)=O; synonyms O-valeryl-L-serine residue; ChEBI 177288
O-hexanoyl-L-serine residue (cpd39545): formula C9H16NO3R2, charge 1; SMILES *[NH2+][C@@H](COC(=O)CCCCC)C(*)=O; synonyms O-caproyl-L-serine residue; ChEBI 177289
O-heptanoyl-L-serine residue (cpd39546): formula C10H18NO3R2, charge 1; SMILES *[NH2+][C@@H](COC(=O)CCCCCC)C(*)=O; synonyms O-enanthyl-L-serine residue; ChEBI 177290
O-nonanoyl-L-serine residue (cpd39547): formula C12H22NO3R2, charge 1; SMILES *[NH2+][C@@H](COC(=O)CCCCCCCC)C(*)=O; ChEBI 177291
O-dodecanoyl-L-serine residue (cpd39548): formula C15H28NO3R2, charge 1; SMILES *[NH2+][C@@H](COC(=O)CCCCCCCCCCC)C(*)=O; ChEBI 177292
O-tetradecanoyl-L-serine residue (cpd39549): formula C17H32NO3R2, charge 1; SMILES *[NH2+][C@@H](COC(=O)CCCCCCCCCCCCC)C(*)=O; ChEBI 177293
(R)-4'-phosphopantetheine sulfonate (cpd39550): formula C11H20N2O10PS, charge -3; SMILES CC(C)(COP(=O)([O-])[O-])[C@@H](O)C(=O)NCCC(=O)NCCS(=O)(=O)[O-]; InChIKey USVKSSSBJQTIBQ-VIFPVBQESA-K; ChEBI 177300; reaction: H2O + (R)-4'-phosphopantetheine sulfonate => Phosphate + (R)-pantetheine sulfonate (rxn56509)
(R)-pantetheine sulfonate (cpd39551): formula C11H21N2O7S, charge -1; SMILES CC(C)(CO)[C@@H](O)C(=O)NCCC(=O)NCCS(=O)(=O)[O-]; InChIKey PSAJPLNSWWYXDV-VIFPVBQESA-M; ChEBI 177301; reaction: H2O + (R)-4'-phosphopantetheine sulfonate => Phosphate + (R)-pantetheine sulfonate (rxn56509)
(R)-4'-phospho-S-sulfopantetheine (cpd39552): formula C11H20N2O10PS2, charge -3; SMILES CC(C)(COP(=O)([O-])[O-])[C@@H](O)C(=O)NCCC(=O)NCCSS(=O)(=O)[O-]; InChIKey HNCTZPQIHHQPCO-VIFPVBQESA-K; ChEBI 177302; reaction: H2O + (R)-4'-phospho-S-sulfopantetheine => Phosphate + (R)-S-sulfopantetheine (rxn56510)